Reaction: S-adenosyl-L-homocysteine (MNXM1102167) + menaquinone-8 (MNXM1370054) + H(+) (MNXM1) = S-adenosyl-L-methionine (MNXM1363767) + 2-demethylmenaquinone-8 (MNXM2178)
Mass and charge balanced.
Compounds:
- S-adenosyl-L-homocysteine (MNXM1102167; chebi:57856), C14H20N6O5S, charge 0, SMILES NC1=NC=NC2=C1N=CN2[C@@H]1O[C@H](CSCC[C@H]([NH3+])C(=O)[O-])[C@@H](O)[C@H]1O
- menaquinone-8 (MNXM1370054; chebi:44027), C51H72O2, charge 0, SMILES CC(C)=CCC/C(C)=C/CC/C(C)=C/CC/C(C)=C/CC/C(C)=C/CC/C(C)=C/CC/C(C)=C/CC/C(C)=C/CC1=C(C)C(=O)C2=C(C=CC=C2)C1=O
- H(+) (MNXM1; mnx:PROTON), H, charge 1, SMILES [H+]
- S-adenosyl-L-methionine (MNXM1363767; chebi:59789), C15H23N6O5S, charge 1, SMILES C[S+](CC[C@H]([NH3+])C(=O)[O-])C[C@H]1O[C@@H](N2C=NC3=C2N=CN=C3N)[C@H](O)[C@@H]1O
- 2-demethylmenaquinone-8 (MNXM2178; chebi:48455), C50H70O2, charge 0, SMILES CC(C)=CCC/C(C)=C/CC/C(C)=C/CC/C(C)=C/CC/C(C)=C/CC/C(C)=C/CC/C(C)=C/CC/C(C)=C/CC1=CC(=O)C2=CC=CC=C2C1=O

The same reaction in each source database:
- ModelSEED: S-Adenosyl-L-methionine + 2-Demethylmenaquinone 8 = S-Adenosyl-homocysteine + H+ + Menaquinone 8

Names: S-adenosylmethione:2-demethylmenaquinone methyltransferase; AMMQT8_2

Source identifiers: ModelSEED rxn10094
MetaNetX MNXR198609
